Organism: Homo sapiens

Regulation collected from pathway and interaction resources:
- ATR (Serine/threonine-protein kinase ATR) acts on [this gene product] [SPIKE; PMID 17478428]
- AR (Androgen receptor) regulates transcription of [this gene product] [HTRIdb; PMID 20610535]
- FOXP3 (Forkhead box protein P3) regulates transcription of [this gene product] [HTRIdb; PMID 20554955]
- Transcription factors without a cited paper, each induces transcription of [this gene product]: SOX10 [TFactS]
- hsa-miR-129 targets the mRNA of [this gene product] [miRecords; PMID 19487295]
- hsa-miR-22-3p targets the mRNA of [this gene product] [miRTarBase; PMID 32104001]
- Binding partners, no direction known: CRBN [BioGRID, HINT; PMID 28530236, 30190590]; RNPS1 [HINT, SPIKE; PMID 17353931, 33961781, 17145710]

Intercellular roles and location: intracellular, ligand, secreted

Target: ZFP91
Identifier: Q96JP5
Protein name: E3 ubiquitin-protein ligase ZFP91